One subsystem of Curated model of A. baumannii ATCC 19606 (BioModels MODEL2406250008), a genome-scale metabolic model of Acinetobacter baumannii ATCC 19606 = CIP 70.34 = JCM 6841: 1 reaction and 2 genes.

- Succinyl-CoA + Acetoacetate -> Succinate + Acetoacetyl-CoA in the cytoplasm. succinyl-CoA:acetoacetate CoA-transferase (EC 2.8.3.5), encoded by PROKKA_02944 and PROKKA_02945.

Subsystem: Synthesis and degradation of ketone bodies; rn00280 Valine, leucine and isoleucine degradation; rn00650 Butanoate metabolism